Signaling by noradrenaline mediated by ADRB3 receptor via G-alpha-s (activatory)_Lipolysis & thermogenesis (Human)
GO-CAM causal activity model. Organism: Homo sapiens.

Steps, upstream to downstream:
1. beta3-adrenergic receptor activity, enabled by ADRB3 [direct assay: PMID 2570461, PMID 8641219]
   input: GNAS [PMID 2570461, PMID 8641219]
   occurs in: plasma membrane [PMID 19584355]
   part of: adenylate cyclase-activating adrenergic receptor signaling pathway (part of positive regulation of cold-induced thermogenesis (part of positive regulation of lipid catabolic process)) [PMID 8641219]
   small-molecule activator (+): (R)-noradrenaline(1+)
   directly positively regulates (+) step 2 (GNAS G protein activity) [direct assay: PMID 37963465]
2. G protein activity, enabled by GNAS [direct assay: PMID 17110384]
   occurs in: cytoplasmic side of plasma membrane [PMID 12135370]
   part of: adenylate cyclase-activating G protein-coupled receptor signaling pathway [PMID 17110384]
   directly positively regulates (+) step 3 (ADCY6 adenylate cyclase activity) [direct assay: PMID 17110384]
3. adenylate cyclase activity, enabled by ADCY6 [direct assay: PMID 17916776, PMID 23842570]
   output: 3',5'-cyclic AMP [PMID 17916776, PMID 23842570]
   part of: adenylate cyclase-activating G protein-coupled receptor signaling pathway [PMID 17110384]

Gene products: ADCY6, ADRB3, GNAS